Steap4 (MGI:MGI:1923560)
GO-CAM causal activity model. Organism: Mus musculus.

Annotated activities:
- Steap4 has cupric reductase (NADH) activity [PMID 16609065]
- Steap4 has ferric-chelate reductase (NADPH) activity [PMID 16609065]
- Steap4 acts causally upstream of or within iron import into cell [PMID 16609065]
- Steap4 acts causally upstream of or within copper ion import [PMID 16609065]
- Steap4 acts causally upstream of or within iron ion import across plasma membrane [PMID 16609065]
Other statements:
- Steap4 (located in endosome) [PMID 16609065]
- Steap4 (located in plasma membrane) [PMID 16609065]